Terephthalate
KEGG compound C06337
Also called: Terephthalic acid; 1,4-Benzenedicarboxylic acid

Properties
Formula: C8H6O4
Exact mass: 166.0266
Mol weight: 166.13

Reactions
Terephthalate + Oxygen + NADH + H+ <=> (3S,4R)-3,4-Dihydroxycyclohexa-1,5-diene-1,4-dicarboxylate + NAD+ (R05148, EC 1.14.12.15)
Terephthalate + H2O <=> Benzoate + Carbonic acid (R07835)
4-(2-Hydroxyethoxycarbonyl)benzoate + H2O <=> Terephthalate + Ethylene glycol (R11541, EC 3.1.1.102)

Pathways
Polycyclic aromatic hydrocarbon degradation (map00624)
Aminobenzoate degradation (map00627)
Metabolic pathways (map01100)
Microbial metabolism in diverse environments (map01120)
Degradation of aromatic compounds (map01220)

Modules
Terephthalate degradation, terephthalate => 3,4-dihydroxybenzoate (M00624)

Cross-references
CAS: 100-21-0
PubChem: 8573
ChEBI: 15702 30043
PDB-CCD: UB7[PDBj]
J-GLOBAL: J3.588B
